Bcp1 Is the Nuclear Chaperone of Rpl23
Organism: Saccharomyces cerevisiae S288C
Type: Gene Ontology causal activity model

Activities:
1. protein folding chaperone, enabled by BCP1 [PMID 27913624]
   input: RPL23A [PMID 27913624]; RPL23B [PMID 27913624]
   occurs in: nucleus [PMID 14562095]
   part of: ribosomal large subunit export from nucleus [PMID 12912920]

Gene products: BCP1, RPL23A, RPL23B